Organism: Homo sapiens

Complexes listed under this subunit:
1. [this subunit] x2 [PDB; PDB:6on7, PDB:9df1, PDB:6mcv, PDB:7ud1, PDB:5f58, PDB:6vid, PDB:6bth, PDB:7ud3]

Subunit: RBP2